Pathway figure: Phospholipid biosynthesis pathway of Escherichia coli
Paper: Lipidomic consequences of phospholipid synthesis defects in Escherichia coli revealed by HILIC-ion mobility-mass spectrometry. Kelly M. Hines, et al. Chem Phys Lipids. ;219:15-22. PMC6438183, Figure 1

Caption: Phospholipid biosynthesis pathway of Escherichia coli. A hypothetical N-acylPE synthase is shown acting on a substrate that is presumed to be a free fatty acid or the fatty acyl tail of a phospholipid.
